# 1,6-alpha-L-fucosidase
EC 3.2.1.127
Class: Hydrolases > Glycosylases > Glycosidases, i.e. enzymes that hydrolyse O- and S-glycosyl compounds
Systematic name: 6-L-fucosyl-N-acetyl-D-glucosaminylglycopeptide fucohydrolase
Also called: alpha-L-fucosidase; 1,6-L-fucosyl-N-acetyl-D-glucosaminylglycopeptide fucohydrolase

## Reaction
* Hydrolysis of (1->6)-linkages between alpha-L-fucose and N-acetyl-D-glucosamine in glycopeptides such as immunoglobulin G glycopeptide and fucosyl-asialo-agalacto-fetuin

## Comment
* The enzyme from Aspergillus niger does not act on 1,2-, 1,3-, or 1,4-L-fucosyl linkages.

## History
* EC 3.2.1.127 created 1989

## References
* Yazawa S et al. alpha-L-fucosidase from aspergillus niger: demonstration of a novel alpha-L-(1----6)-fucosidase acting on glycopeptides. Biochem Biophys Res Commun 136:563-9 (1986) PMID:2423086
